Curated chemical-gene interactions, Comparative Toxicogenomics Database
Organism: Homo sapiens

The compound results in increased expression of mRNA:
- CYP4F11 (PMID 19812349)

The compound results in increased expression of protein:
- CYP4F11 (PMID 19812349)

Interactions in context:
- the compound binds to and results in increased activity of RXRA protein (PMID 16258897)
- the compound promotes the reaction [RXRA protein binds to RXRA protein] (PMID 16258897)

Compound: LG 268 (MeSH C423914)
